MNXR154113: Efflux of 6-hydroxy-fluvastatin into bile for excretion into faeces

Reaction: H(+) [side 1] + ADP [side 1] + 6-hydroxy-fluvastatin [side 2] + phosphate [side 1] = ATP [side 1] + 6-hydroxy-fluvastatin [side 1] + H2O [side 1]
Mass and charge balanced. Transport between compartments.

The same reaction in each source database:
- BiGG 6OHFVSteb (Efflux of 6-hydroxy-fluvastatin into bile for excretion into faeces): ADP C10H12N5O10P2 [cytosol] + H+ [cytosol] + Phosphate [cytosol] + 6-hydroxy-fluvastatin [extracellular] = ATP C10H12N5O13P3 [cytosol] + H2O H2O [cytosol] + 6-hydroxy-fluvastatin [cytosol]
